MNXR175387: cytochrome-c peroxidase

Reaction: 2 H(+) + 2 Cytochromes-C-Reduced + H2O2 = 2 an oxidized c-type cytochrome + 2 H2O
Mass and charge balanced.
Compounds:
- H(+) (MNXM1; mnx:PROTON), H, charge 1, SMILES [H+]
- Cytochromes-C-Reduced (MNXM537; seedM:cpd26785), C34H32FeN4O4S2*2, charge -2, SMILES [*]SC(C)C1=C(C)C2=CC3=C(C(C)S[*])C(C)=C4C=C5C(C)=C(CCC(=O)[O-])C6=[N+]5[Fe-2]5(N2C1=CC1=C(C)C(CCC(=O)[O-])=C([CH+]6)N15)N43
- H2O2 (MNXM732620; chebi:16240), H2O2, charge 0, SMILES [H]OO[H]
- an oxidized c-type cytochrome (MNXM230; metacycM:Cytochromes-C-Oxidized), C34H32FeN4O4S2*2, charge -1, SMILES [*]SC(C)C1=C(C)C2=CC3=C(C(C)S[*])C(C)=C4C=C5C(C)=C(CCC(=O)[O-])C6=[N+]5[Fe-]5(N7C(=CC1=[N+]25)C(C)=C(CCC(=O)[O-])C7=C6)N43
- H2O (WATER; mnx:WATER), H2O, charge 0, SMILES [H]O[H]
EC numbers: 1.11.1.5 (cytochrome-c peroxidase)

The same reaction in each source database:
- ModelSEED rxn19360 (cytochrome-c peroxidase; CYTOCHROME-C-PEROXIDASE-RXN.c; apocytochrome c peroxidase; cytochrome c peroxidase; cytochrome c-551 peroxidase; cytochrome c-H2O oxidoreductase; cytochrome peroxidase; ferrocytochrome-c:hydrogen-peroxide oxidoreductase; mesocytochrome c peroxidase azide; mesocytochrome c peroxidase cyanate; mesocytochrome c peroxidase cyanide): H2O2 + 2 H+ + 2 Cytochromes-C-Reduced = 2 H2O + 2 Cytochromes-C-Oxidized
